Participants:
- L-methionine [L-methionine zwitterion] (outside): CHEBI:57844; formula C5H11NO2S, charge 0; SMILES CSCC[C@H]([NH3+])C(=O)[O-]
- L-alanine [L-alanine zwitterion] (inside): CHEBI:57972; formula C3H7NO2, charge 0; SMILES C[C@H]([NH3+])C(=O)[O-]
- L-methionine [L-methionine zwitterion] (inside): CHEBI:57844; formula C5H11NO2S, charge 0; SMILES CSCC[C@H]([NH3+])C(=O)[O-]
- L-alanine [L-alanine zwitterion] (outside): CHEBI:57972; formula C3H7NO2, charge 0; SMILES C[C@H]([NH3+])C(=O)[O-]
Reaction SMILES (left to right): CSCC[C@H]([NH3+])C(=O)[O-].C[C@H]([NH3+])C(=O)[O-]>>CSCC[C@H]([NH3+])C(=O)[O-].C[C@H]([NH3+])C(=O)[O-]
Status: approved, transport across a membrane, chemically balanced.

Enzymes curated in Swiss-Prot (3 proteins, 3 organisms):
- Mus musculus (Mouse): Slc7a10, Asc-type amino acid transporter 1 (P63115; experimental; PMID:10734121)
- Homo sapiens (Human): SLC7A10, Asc-type amino acid transporter 1 (Q9NS82; by similarity)
- Rattus norvegicus (Rat): Slc7a10, Asc-type amino acid transporter 1 (P63116; by similarity)

Literature: PMID:10734121

These participants make up RHEA:74043: L-methionine(out) + L-alanine(in) = L-methionine(in) + L-alanine(out)
